beta-D-Gal-(1->4)-alpha-D-GlcNAc-(1->4)-beta-D-Gal-(1->3)-alpha-D-GlcNAc-PP-undecaprenol (cpd47410) in ModelSEED biochemistry

formula C83H136N2O27P2, charge -2, mass 1655.932; SMILES CC(=O)N[C@H]1[C@@H](O[C@@H]2[C@H](O)[C@@H](O)[C@H](O[C@H]3[C@H](O)[C@@H](CO)O[C@H](OP(=O)([O-])OP(=O)([O-])OC/C=C(/C)CC/C=C(/C)CC/C=C(/C)CC/C=C(/C)CC/C=C(/C)CC/C=C(/C)CC/C=C(/C)CC/C=C(/C)CC/C=C(\C)CC/C=C(\C)CCC=C(C)C)[C@@H]3NC(C)=O)O[C@@H]2CO)O[C@H](CO)[C@@H](O[C@@H]2O[C@H](CO)[C@H](O)[C@H](O)[C@H]2O)[C@@H]1O; InChIKey CBTOEOKMZFQVCP-SJNMROAVSA-L

Synonyms: beta-D-galactopyranosyl-(1->4)-N-acetyl-alpha-D-glucosaminyl-(1->4)-beta-D-galactopyranosyl-(1->3)-N-acetyl-alpha-D-glucosaminyl-diphospho-ditrans,octacis-undecaprenol

MetaCyc CPD-23834

Formed in:
- UDP-D-galactopyranose + alpha-D-GlcNAc-(1->4)-beta-D-Gal-(1->3)-alpha-D-GlcNAc-PP-undecaprenol <=> UDP + H+ + beta-D-Gal-(1->4)-alpha-D-GlcNAc-(1->4)-beta-D-Gal-(1->3)-alpha-D-GlcNAc-PP-undecaprenol (rxn60403)
Consumed in:
- an NDP-D-ribose + beta-D-Gal-(1->4)-alpha-D-GlcNAc-(1->4)-beta-D-Gal-(1->3)-alpha-D-GlcNAc-PP-undecaprenol <=> Nucleoside-Diphosphates + beta-D-Ribf-(1->4)-beta-D-Gal-(1->4)-alpha-D-GlcNAc-(1->4)-beta-D-Gal-(1->3)-alpha-D-GlcNAc-PP-Und (rxn57723)